Multiple sulfatase deficiency
KEGG disease H00272
Category: Inherited metabolic disorder, Lysosomal disease

Multiple sulfatase deficiency (MSD) is a rare autosomal recessive lysosomal storage disorder caused by deficiency of sulfatase modifying factor 1 (SUMF1), which posttranslationally activates lysosomal sulfatases by generating formylglycine in their catalytic sites. MSD is known to combine sulfatase deficiency and clinical features of metachromatic leukodystrophy. The clinical course ranges from neonatal severe to mild juvenile cases.

## Genes
- SUMF1 (sulfatase modifying factor 1)

## Pathways
- Lysosome (hsa04142)

## Parent group
- Sphingolipidosis
- Lysosomal storage disease

## Classification
- Human diseases in ICD-11 classification > 05 Endocrine, nutritional or metabolic diseases > Metabolic disorders > Inborn errors of metabolism > 5C56  Lysosomal diseases

## Cross-references
- ICD-11: 5C56.02
- MeSH: D052517
- OMIM: 272200

## References
- Schlotawa L et al. Molecular analysis of SUMF1 mutations: stability and residual activity of mutant formylglycine-generating enzyme determine disease severity in multiple sulfatase deficiency. Hum Mutat 29:205 (2008) doi:10.1002/humu.9515
- Dierks T et al. Multiple sulfatase deficiency is caused by mutations in the gene encoding the human C(alpha)-formylglycine generating enzyme. Cell 113:435-44 (2003) doi:10.1016/S0092-8674(03)00347-7
- Neufeld EF. Lysosomal storage diseases. Annu Rev Biochem 60:257-80 (1991) PMID:1883197
- Dierks T et al. Molecular basis of multiple sulfatase deficiency, mucolipidosis II/III and Niemann-Pick C1 disease - Lysosomal storage disorders caused by defects of non-lysosomal proteins. Biochim Biophys Acta 1793:710-25 (2009) doi:10.1016/j.bbamcr.2008.11.015
